Stk36 (MGI:MGI:1920831)
Organism: Mus musculus
Type: Gene Ontology causal activity model

Annotated activities:
- Stk36 acts causally upstream of or within epithelial cilium movement involved in extracellular fluid movement (occurs in middle ear) [mutant phenotype: PMID 21746835]
- Stk36 acts causally upstream of or within brain development (results in development of brain) [mutant phenotype: PMID 21746835]
- Stk36 acts causally upstream of or within epithelial cilium movement involved in extracellular fluid movement (occurs in brain) [mutant phenotype: PMID 21746835]